A human disease entry

Genes:
  ATOH7 (atonal bHLH transcription factor 7)

The disease described above: Persistent hyperplastic primary vitreous
KEGG disease H02112
Also called: Persistent fetal vasculature
Category: Nervous system disease

Persistent hyperplastic primary vitreous (PHPV), also known as persistent fetal vasculature, is a rare congenital developmental malformation of the eye, caused by the failure of regression of the primary vitreous. PHPV typically presents unilaterally without association with systemic findings, but sometimes PHPV may be associated with rare systemic syndromes. Most cases of PHPV are sporadic, but it can be inherited as an autosomal dominant or recessive trait.

Classification:
  Human diseases in ICD-11 classification > 20 Developmental anomalies > Structural developmental anomalies primarily affecting one body system > Structural developmental anomalies of the eye, eyelid or lacrimal apparatus > LA13  Structural developmental anomalies of the posterior segment of eye

Cross-references:
  ICD-11: LA13.0
  MeSH: D054514
  OMIM: 221900

References:
  Shastry BS. Persistent hyperplastic primary vitreous: congenital malformation of the eye. Clin Exp Ophthalmol 37:884-90 (2009) doi:10.1111/j.1442-9071.2009.02150.x
  Tartarella MB et al. Persistent fetal vasculature: ocular features, management of cataract and outcomes. Arq Bras Oftalmol 76:185-8 (2013) doi:10.1590/S0004-27492013000300011
  Khan K et al. Next generation sequencing identifies mutations in Atonal homolog 7 (ATOH7) in families with global eye developmental defects. Hum Mol Genet 21:776-83 (2012) doi:10.1093/hmg/ddr509
